Nod-like receptor (NLR) signaling pathway
Mus musculus pathway, WikiPathways WP1256
This pathway was inferred from Homo sapiens pathway WP288(r28883)] with a 57% conversion rate.
Classified as: NOD-like receptor signaling pathway

Mammalian cells have evolved a set of specialized pattern recognition-molecules (PRMs) to detect conserved molecular motifs present on pathogens known as pathogen-associated-molecular-patterns (PAMPs). NLR proteins (alternatively named NBD-LRR or CATERPILLER) represent one subclass of PRMs that have recently attracted much attention. Their cytoplasmic location differs from the classical PRMs which are mostly membrane spanning receptors (such as the Toll-like-receptors (TLRs) or lectins) and accordingly NLRs were proposed to be activated mainly by intracellular bacterial pathogens.

Steps of the pathway:
- MDP -> Nod2 (dashed line)
- TriDAP -> Nod1 (dashed line)
- CARD is linked to CARD
- Nod1 (CARD) -> KD (CARD)
- KD (CARD) -> TAB1; TAB2 (Map3k7)
- TAB1; TAB2 (Map3k7) -> MAPK
- TAB1; TAB2 (Map3k7) -> Ephb2
- TAB1; TAB2 (Map3k7) -> Mapk8
- TAB1; TAB2 (Map3k7) -> K63-linked Ub (Chuk, Ikbkg, Ikbkb)
- K63-linked Ub (Chuk, Ikbkg, Ikbkb) -> IκBα (RelA:Cd40 complex)
- IκBα (RelA:Cd40 complex) -> degradation (dashed line)
- IκBα (RelA:Cd40 complex) -> transcription (dashed line)
- DAMPS -> NALP3 inflammasome (dashed line)
- NALP3 inflammasome -> IL-1β and IL-18 (dashed line)
- Erbb2ip (Erbin) -| Nod2 (CARD)
- Nod2 (CARD) -> KD (CARD)

Gene products (9): Erbin, Chuk, Ikbkg, Rela, Mapk8, Ephb2, Map3k7, Ikbkb, Cd40

Small molecules: DAMPS, TriDAP, MDP

Diagram labels: Caspase-1; NALP3; RIP2; ASC; Inflammasome pathway
References:
- Kufer TA (2008) Signal transduction pathways used by NLR-type innate immune receptors. Mol Biosyst. PMID 18414735
- Carneiro LA et al. (2008) Nod-like proteins in inflammation and disease. J Pathol. PMID 18161746
- Meylan E et al. (2006) Intracellular pattern recognition receptors in the host response. Nature. PMID 16823444
- Fritz JH et al. (2006) Nod-like proteins in immunity, inflammation and disease. Nat Immunol. PMID 17110941
- Shaw MH et al. (2008) NOD-like receptors (NLRs): bona fide intracellular microbial sensors. Curr Opin Immunol. PMID 18585455
- Mariathasan S et al. (2007) Inflammasome adaptors and sensors: intracellular regulators of infection and inflammation. Nat Rev Immunol. PMID 17186029